A logical model (Homo sapiens)

- DNAJC3: symbol qual_DNAJC3; KEGG hsa:5611; GeneID 5611; OMIM:601184; Ensembl ENSG00000102580; UniProt Q13217 DNAJC3; UniProt A8KA82; hgnc HGNC:9439. Original Kegg Entry Description for “DNAJC3, FLJ21288, HP58, P58, P58IPK, PRKRI”: DnaJ (Hsp40) homolog, subfamily C, member 3
- HSPA: symbol qual_HSPA; KEGG hsa:3303; KEGG hsa:3304; KEGG hsa:3305; KEGG hsa:3306; KEGG hsa:3310; KEGG hsa:3312; GeneID 3303; GeneID 3304. Original Kegg Entry Description for “HSPA1A, FLJ54303, FLJ54370, FLJ54392, FLJ54408, FLJ75127, HSP70-1, HSP70-1A, HSP70I, HSP72, HSPA1, HSPA1B”: heat shock 70kDa protein 1A Description for “HSPA1B, FLJ54328, HSP70-1B, HSP70-2, HSPA1A”: heat shock 70kDa protein 1B Description for “HSPA1L, HSP70-1L, HSP70-HOM, HSP70T, hum70t”: heat shock 70kDa protein 1-like Description for “HSPA2, HSP70-2, HSP70-3”: heat shock 70kDa protein 2 Description for “HSPA6”: heat shock 70kDa protein 6 (HSP70B') Description for “HSPA8, HSC54, HSC70, HSC71, HSP71, HSP73, HSPA10, LAP1, MGC131511, MGC29929, NIP71”: heat sh
- DNAJB1: symbol qual_DNAJB1; KEGG hsa:3337; GeneID 3337; OMIM:604572; Ensembl ENSG00000132002; UniProt P25685 DNAJB1; UniProt Q6FHS4; hgnc HGNC:5270. Original Kegg Entry Description for “DNAJB1, HSPF1, Hdj1, Hsp40, RSPH16B, Sis1”: DnaJ (Hsp40) homolog, subfamily B, member 1
- EIF2S1: symbol qual_EIF2S1; KEGG hsa:1965; GeneID 1965; OMIM:603907; Ensembl ENSG00000134001; UniProt P05198 EIF2S1; UniProt Q53XC0; hgnc HGNC:3265. Original Kegg Entry Description for “EIF2S1, EIF-2, EIF-2A, EIF-2alpha, EIF2, EIF2A”: eukaryotic translation initiation factor 2, subunit 1 alpha, 35kDa
- RNASEL: symbol qual_RNASEL; KEGG hsa:6041; GeneID 6041; OMIM:180435; Ensembl ENSG00000135828; UniProt Q05823 RNASEL; UniProt Q5W0L2 RNASEL; hgnc HGNC:10050. Original Kegg Entry Description for “RNASEL, DKFZp781D08126, MGC104972, MGC133329, PRCA1, RNS4”: ribonuclease L (2',5'-oligoisoadenylate synthetase-dependent)
- TNFSF10: symbol qual_TNFSF10; KEGG hsa:8743; GeneID 8743; OMIM:603598; Ensembl ENSG00000121858; UniProt P50591 TNFSF10; UniProt A1Y9B3 TNFSF10; UniProt Q6IBA9; hgnc HGNC:11925. Original Kegg Entry Description for “TNFSF10, APO2L, Apo-2L, CD253, TL2, TRAIL”: tumor necrosis factor (ligand) superfamily, member 10
- TNFRSF10: symbol qual_TNFRSF10; KEGG hsa:8793; KEGG hsa:8794; KEGG hsa:8795; KEGG hsa:8797; GeneID 8793; GeneID 8794; GeneID 8795; GeneID 8797. Original Kegg Entry Description for “TNFRSF10D, CD264, DCR2, TRAIL-R4, TRAILR4, TRUNDD”: tumor necrosis factor receptor superfamily, member 10d, decoy with truncated death domain Description for “TNFRSF10C, CD263, DCR1, DCR1-TNFR, LIT, MGC149501, MGC149502, TRAIL-R3, TRAILR3, TRID”: tumor necrosis factor receptor superfamily, member 10c, decoy without an intracellular domain Description for “TNFRSF10B, CD262, DR5, KILLER, KILLER/DR5, TRAIL-R2, TRAILR2, TRICK2, TRICK2A, TRICK2B, TRICKB, ZTNFR9”: tumor necrosis factor receptor superfamily, member 10b Description for “TNFRSF10A, APO2, CD261, DR4,
- SLC25A6: symbol qual_SLC25A6; KEGG hsa:293; GeneID 293; OMIM:300151; OMIM:403000; Ensembl ENSG00000169100; UniProt P12236 SLC25A6; UniProt Q6I9V5; hgnc HGNC:10992. Original Kegg Entry Description for “SLC25A6, AAC3, ANT3, ANT3Y, MGC17525”: solute carrier family 25 (mitochondrial carrier; adenine nucleotide translocator), member 6
- VDAC1: symbol qual_VDAC1; KEGG hsa:7416; GeneID 7416; OMIM:604492; Ensembl ENSG00000213585; UniProt P21796 VDAC1; UniProt B3KTS5; hgnc HGNC:12669. Original Kegg Entry Description for “VDAC1, MGC111064, PORIN, VDAC-1”: voltage-dependent anion channel 1
- CYCS: symbol qual_CYCS; KEGG hsa:54205; GeneID 54205; OMIM:123970; Ensembl ENSG00000172115; UniProt P99999 CYCS; hgnc HGNC:19986. Original Kegg Entry Description for “CYCS, CYC, HCS, THC4”: cytochrome c, somatic
- CASP9: symbol qual_CASP9; KEGG hsa:842; GeneID 842; OMIM:602234; Ensembl ENSG00000132906; UniProt P55211 CASP9; UniProt Q59GG2; UniProt B4E1A3 CASP9; hgnc HGNC:1511. Original Kegg Entry Description for “CASP9, APAF-3, APAF3, CASPASE-9c, ICE-LAP6, MCH6, PPP1R56”: caspase 9, apoptosis-related cysteine peptidase
- GSK3B: symbol qual_GSK3B; KEGG hsa:2932; GeneID 2932; OMIM:605004; Ensembl ENSG00000082701; UniProt P49841 GSK3B; UniProt Q6FI27; hgnc HGNC:4617; EC 2.7.11.26. Original Kegg Entry Description for “GSK3B”: glycogen synthase kinase 3 beta
- Apoptosis: symbol qual_Apoptosis; KEGG hsa04210; GO:0006915. Original Kegg Entry Apoptosis - Homo sapiens (human)
- PB1-F2: symbol qual_PB1F2; KEGG C18990. Original Kegg Entry PB1-F2
- KPNA: symbol qual_KPNA; KEGG hsa:3836; KEGG hsa:3838; GeneID 3836; GeneID 3838; OMIM:600686; OMIM:600685; Ensembl ENSG00000114030; Ensembl ENSG00000182481. Original Kegg Entry Description for “KPNA1, IPOA5, NPI-1, RCH2, SRP1”: karyopherin alpha 1 (importin alpha 5) Description for “KPNA2, IPOA1, QIP2, RCH1, SRP1alpha”: karyopherin alpha 2 (RAG cohort 1, importin alpha 1)
- DDX39B: symbol qual_DDX39B; KEGG hsa:7919; GeneID 7919; OMIM:142560; Ensembl ENSG00000198563; UniProt Q13838 DDX39B; hgnc HGNC:13917; EC 3.6.4.13. Original Kegg Entry Description for “DDX39B, BAT1, D6S81E, UAP56”: DEAD (Asp-Glu-Ala-Asp) box polypeptide 39B (EC:3.6.4.13)
- XPO1: symbol qual_XPO1; KEGG hsa:7514; GeneID 7514; OMIM:602559; Ensembl ENSG00000082898; UniProt O14980 XPO1; UniProt B3KWD0; hgnc HGNC:12825. Original Kegg Entry Description for “XPO1, CRM1, DKFZp686B1823, emb, exp1”: exportin 1 (CRM1 homolog, yeast)
- PRKCA: symbol qual_PRKCA; KEGG hsa:5578; GeneID 5578; OMIM:176960; Ensembl ENSG00000154229; UniProt P17252 PRKCA; UniProt B5BU22 PRKCA; UniProt Q7Z727; hgnc HGNC:9393. Original Kegg Entry Description for “PRKCA, AAG6, MGC129900, MGC129901, PKC-alpha, PKCA, PRKACA”: protein kinase C, alpha
- RAF1: symbol qual_RAF1; KEGG hsa:5894; GeneID 5894; OMIM:164760; Ensembl ENSG00000132155; UniProt P04049 RAF1; hgnc HGNC:9829; EC 2.7.11.1. Original Kegg Entry Description for “RAF1, CRAF, NS5, Raf-1, c-Raf”: v-raf-1 murine leukemia viral oncogene homolog 1
- MAP2K: symbol qual_MAP2K_2; KEGG hsa:5604; KEGG hsa:5605; GeneID 5604; GeneID 5605; OMIM:176872; OMIM:601263; Ensembl ENSG00000169032; Ensembl ENSG00000126934. Original Kegg Entry Description for “MAP2K1, MAPKK1, MEK1, MKK1, PRKMK1”: mitogen-activated protein kinase kinase 1 (EC:2.7.12.2) Description for “MAP2K2, FLJ26075, MAPKK2, MEK2, MKK2, PRKMK2”: mitogen-activated protein kinase kinase 2 (EC:2.7.12.2)
- MAPK: symbol qual_MAPK_1; KEGG hsa:5594; KEGG hsa:5595; GeneID 5594; GeneID 5595; OMIM:176948; OMIM:601795; Ensembl ENSG00000100030; Ensembl ENSG00000102882. Original Kegg Entry Description for “MAPK1, ERK, ERK2, ERT1, MAPK2, P42MAPK, PRKM1, PRKM2, p38, p40, p41, p41mapk”: mitogen-activated protein kinase 1 Description for “MAPK3, ERK-1, ERK1, ERT2, HS44KDAP, HUMKER1A, MGC20180, P44ERK1, P44MAPK, PRKM3, p44-ERK1, p44-MAPK”: mitogen-activated protein kinase 3
- ACT: symbol qual_ACT; KEGG hsa:60; KEGG hsa:71; GeneID 60; GeneID 71; OMIM:102630; OMIM:102560; Ensembl ENSG00000075624; Ensembl ENSG00000184009. Original Kegg Entry Description for “ACTB, PS1TP5BP1”: actin, beta Description for “ACTG1, ACT, ACTG, DFNA20, DFNA26”: actin, gamma 1
- FDPS: symbol qual_FDPS; KEGG hsa:2224; GeneID 2224; OMIM:134629; Ensembl ENSG00000160752; UniProt P14324 FDPS; UniProt E9PCI9 FDPS; hgnc HGNC:3631; EC 2.5.1.10. Original Kegg Entry Description for “FDPS, FPPS, FPS”: farnesyl diphosphate synthase (EC:2.5.1.1 2.5.1.10)
- RSAD2: symbol qual_RSAD2; KEGG hsa:91543; GeneID 91543; OMIM:607810; Ensembl ENSG00000134321; UniProt Q8WXG1 RSAD2; hgnc HGNC:30908. Original Kegg Entry Description for “RSAD2, 2510004L01Rik, cig33, cig5, vig1”: radical S-adenosyl methionine domain containing 2
- PLG: symbol qual_PLG; KEGG hsa:5340; GeneID 5340; OMIM:173350; Ensembl ENSG00000122194; UniProt P00747 PLG; UniProt Q5TEH5; hgnc HGNC:9071; EC 3.4.21.7. Original Kegg Entry Description for “PLG, DKFZp779M0222”: plasminogen
- CPSF4: symbol qual_CPSF4; KEGG hsa:10898; GeneID 10898; OMIM:603052; Ensembl ENSG00000160917; UniProt O95639 CPSF4; hgnc HGNC:2327. Original Kegg Entry Description for “CPSF4, CPSF30, NAR, NEB1”: cleavage and polyadenylation specific factor 4, 30kDa
- PABPN1: symbol qual_PABPN1; KEGG hsa:390748; KEGG hsa:8106; GeneID 390748; GeneID 8106; OMIM:602279; Ensembl ENSG00000205022; Ensembl ENSG00000100836; UniProt A6NDY0 PABPN1L. Original Kegg Entry Description for “PABPN1L, PABPNL1, ePABP2”: poly(A) binding protein, nuclear 1-like (cytoplasmic) Description for “PABPN1, OPMD, PAB2, PABII, PABP-2, PABP2”: poly(A) binding protein, nuclear 1
- NXF: symbol qual_NXF; KEGG hsa:10482; KEGG hsa:55998; KEGG hsa:56000; KEGG hsa:56001; KEGG hsa:728343; GeneID 10482; GeneID 55998; GeneID 56000. Original Kegg Entry Description for “NXF1, DKFZp667O0311, MEX67, TAP”: nuclear RNA export factor 1 Description for “NXF5”: nuclear RNA export factor 5 Description for “NXF3”: nuclear RNA export factor 3 Description for “NXF2, CT39, FLJ20416, NXF2B, TAPL-2”: nuclear RNA export factor 2 Description for “NXF2B, DKFZp686N2036, FLJ20416, FLJ54838, FLJ98203, NXF2, bA353J17.1”: nuclear RNA export factor 2B
- NXT: symbol qual_NXT; KEGG hsa:29107; KEGG hsa:55916; GeneID 29107; GeneID 55916; OMIM:605811; OMIM:300320; Ensembl ENSG00000132661; Ensembl ENSG00000101888. Original Kegg Entry Description for “NXT1, MTR2, P15”: NTF2-like export factor 1 Description for “NXT2, P15-2”: nuclear transport factor 2-like export factor 2
- RAE1: symbol qual_RAE1; KEGG hsa:8480; GeneID 8480; OMIM:603343; Ensembl ENSG00000101146; UniProt P78406 RAE1; UniProt A8K882 RAE1; hgnc HGNC:9828. Original Kegg Entry Description for “RAE1, FLJ30608, MGC117333, MGC126076, MGC126077, MIG14, MRNP41, Mnrp41, dJ481F12.3, dJ800J21.1”: RAE1 RNA export 1 homolog (S. pombe)
- HNRNPUL1: symbol qual_HNRNPUL1; KEGG hsa:11100; GeneID 11100; OMIM:605800; Ensembl ENSG00000105323; UniProt Q9BUJ2 HNRNPUL1; hgnc HGNC:17011. Original Kegg Entry Description for “HNRNPUL1, E1B-AP5, E1BAP5, FLJ12944, HNRPUL1”: heterogeneous nuclear ribonucleoprotein U-like 1
- NUP98: symbol qual_NUP98; KEGG hsa:4928; GeneID 4928; OMIM:601021; Ensembl ENSG00000110713; UniProt P52948 NUP98; hgnc HGNC:8068. Original Kegg Entry Description for “NUP98, ADIR2, NUP196, NUP96”: nucleoporin 98kDa
- Toll-like receptor signaling pathway: symbol qual_Tolllike_receptor_signaling_pathway; KEGG hsa04620. Original Kegg Entry Toll-like receptor signaling pathway - Homo sapiens (human)
- Jak-STAT signaling pathway: symbol qual_JakSTAT_signaling_pathway; KEGG hsa04630; GO:0007259. Original Kegg Entry Jak-STAT signaling pathway - Homo sapiens (human)
- NOD-like receptor signaling pathway: symbol qual_NODlike_receptor_signaling_pathway; KEGG hsa04621. Original Kegg Entry NOD-like receptor signaling pathway - Homo sapiens (human)
- RIG-I-like receptor signaling pathway: symbol qual_RIGIlike_receptor_signaling_pathway; KEGG hsa04622. Original Kegg Entry RIG-I-like receptor signaling pathway - Homo sapiens (human)
- mRNA surveillance pathway: symbol qual_mRNA_surveillance_pathway; KEGG hsa03015; GO:0071028. Original Kegg Entry mRNA surveillance pathway - Homo sapiens (human)
- Terpenoid backbone biosynthesis: symbol qual_Terpenoid_backbone_biosynthesis; KEGG hsa00900; GO:0009240; GO:0016091. Original Kegg Entry Terpenoid backbone biosynthesis - Homo sapiens (human)
- MAPK signaling pathway: symbol qual_MAPK_signaling_pathway; KEGG hsa04010. Original Kegg Entry MAPK signaling pathway - Homo sapiens (human)
- CCL2: symbol qual_CCL2; KEGG hsa:6347; GeneID 6347; OMIM:158105; Ensembl ENSG00000108691; UniProt P13500 CCL2; hgnc HGNC:10618. Original Kegg Entry Description for “CCL2, GDCF-2, HC11, HSMCR30, MCAF, MCP-1, MCP1, MGC9434, SCYA2, SMC-CF”: chemokine (C-C motif) ligand 2
- Viral myocarditis: symbol qual_Viral_myocarditis; KEGG hsa05416. Original Kegg Entry Viral myocarditis - Homo sapiens (human)
- CXCL10: symbol qual_CXCL10; KEGG hsa:3627; GeneID 3627; OMIM:147310; Ensembl ENSG00000169245; UniProt P02778 CXCL10; hgnc HGNC:10637. Original Kegg Entry Description for “CXCL10, C7, IFI10, INP10, IP-10, SCYB10, crg-2, gIP-10, mob-1”: chemokine (C-X-C motif) ligand 10
- PRKCB: symbol qual_PRKCB; KEGG hsa:5579; GeneID 5579; OMIM:176970; Ensembl ENSG00000166501; UniProt P05771 PRKCB; hgnc HGNC:9395; EC 2.7.11.13. Original Kegg Entry Description for “PRKCB, MGC41878, PKC-beta, PKCB, PRKCB1, PRKCB2”: protein kinase C, beta
- TMPRSS: symbol qual_TMPRSS; KEGG hsa:56649; KEGG hsa:7113; GeneID 56649; GeneID 7113; OMIM:606565; OMIM:602060; Ensembl ENSG00000137648; Ensembl ENSG00000184012. Original Kegg Entry Description for “TMPRSS4, CAPH2, MT-SP2, TMPRSS3”: transmembrane protease, serine 4 Description for “TMPRSS2, FLJ41954, PP9284, PRSS10”: transmembrane protease, serine 2 (EC:3.4.21.-)
- FASLG: symbol qual_FASLG; KEGG hsa:356; GeneID 356; OMIM:134638; Ensembl ENSG00000117560; UniProt P48023 FASLG; UniProt Q53ZZ1; hgnc HGNC:11936. Original Kegg Entry Description for “FASLG, APT1LG1, CD178, CD95-L, CD95L, FASL, TNFSF6”: Fas ligand (TNF superfamily, member 6)
- FAS: symbol qual_FAS; KEGG hsa:355; GeneID 355; OMIM:134637; Ensembl ENSG00000026103; UniProt P25445 FAS; UniProt Q5T9P3 FAS; hgnc HGNC:11920. Original Kegg Entry Description for “FAS, ALPS1A, APO-1, APT1, CD95, FAS1, FASTM, TNFRSF6”: Fas (TNF receptor superfamily, member 6)
- NLRX1: symbol qual_NLRX1; KEGG hsa:79671; GeneID 79671; OMIM:611947; Ensembl ENSG00000160703; UniProt Q86UT6 NLRX1; hgnc HGNC:29890. Original Kegg Entry Description for “NLRX1, CLR11.3, DLNB26, FLJ21478, MGC131937, MGC21025, NOD26, NOD5, NOD9”: NLR family member X1
- AGFG1: symbol qual_AGFG1; KEGG hsa:3267; GeneID 3267; OMIM:600862; Ensembl ENSG00000173744; UniProt P52594 AGFG1; UniProt B3KUL1 AGFG1; UniProt E9PHX7 AGFG1; hgnc HGNC:5175. Original Kegg Entry Description for “AGFG1, DKFZp686I15205, HRB, MGC116938, MGC116940, RAB, RIP”: ArfGAP with FG repeats 1
- IVNS1ABP: symbol qual_IVNS1ABP; KEGG hsa:10625; GeneID 10625; OMIM:609209; Ensembl ENSG00000116679; UniProt Q9Y6Y0 IVNS1ABP; hgnc HGNC:16951. Original Kegg Entry Description for “IVNS1ABP, DKFZp686K06216, FLARA3, FLJ10069, FLJ10411, FLJ10962, FLJ35593, FLJ36593, HSPC068, KIAA0850, KLHL39, ND1, NS-1, NS1-BP, NS1BP”: influenza virus NS1A binding protein
- FURIN: symbol qual_FURIN; KEGG hsa:5045; GeneID 5045; OMIM:136950; Ensembl ENSG00000140564; UniProt P09958 FURIN; hgnc HGNC:8568; EC 3.4.21.75. Original Kegg Entry Description for “FURIN, FUR, PACE, PCSK3, SPC1”: furin (paired basic amino acid cleaving enzyme) (EC:3.4.21.75)
- TMPRSS13: symbol qual_TMPRSS13; KEGG hsa:84000; GeneID 84000; OMIM:610050; Ensembl ENSG00000137747; UniProt Q9BYE2 TMPRSS13; UniProt E9PRA0 TMPRSS13; UniProt Q1RMF8 TMPRSS13; UniProt E9PIJ5 TMPRSS13. Original Kegg Entry Description for “TMPRSS13, MSP, MSPL, MSPS, TMPRSS11”: transmembrane protease, serine 13
- IFNG: symbol qual_IFNG; KEGG hsa:3458; GeneID 3458; OMIM:147570; Ensembl ENSG00000111537; UniProt P01579 IFNG; hgnc HGNC:5438. Original Kegg Entry Description for “IFNG, IFG, IFI”: interferon, gamma
- IFNGR: symbol qual_IFNGR; KEGG hsa:3459; KEGG hsa:3460; GeneID 3459; GeneID 3460; OMIM:107470; OMIM:147569; Ensembl ENSG00000027697; Ensembl ENSG00000159128. Original Kegg Entry Description for “IFNGR1, CD119, FLJ45734, IFNGR”: interferon gamma receptor 1 Description for “IFNGR2, AF-1, IFGR2, IFNGT1”: interferon gamma receptor 2 (interferon gamma transducer 1)
- JAK: symbol qual_JAK; KEGG hsa:3716; KEGG hsa:3717; GeneID 3716; GeneID 3717; OMIM:147795; OMIM:147796; Ensembl ENSG00000162434; Ensembl ENSG00000096968. Original Kegg Entry Description for “JAK1, JAK1A, JAK1B, JTK3”: Janus kinase 1 (EC:2.7.10.2) Description for “JAK2, JTK10”: Janus kinase 2
- STAT1: symbol qual_STAT1; KEGG hsa:6772; GeneID 6772; OMIM:600555; Ensembl ENSG00000115415; UniProt P42224 STAT1; hgnc HGNC:11362. Original Kegg Entry Description for “STAT1, CANDF7, DKFZp686B04100, ISGF-3, STAT91”: signal transducer and activator of transcription 1, 91kDa
- TLR4: symbol qual_TLR4; KEGG hsa:7099; GeneID 7099; OMIM:603030; Ensembl ENSG00000136869; UniProt O00206 TLR4; UniProt D1CS53 TLR4; hgnc HGNC:11850. Original Kegg Entry Description for “TLR4, ARMD10, CD284, TOLL, hToll”: toll-like receptor 4
- RNA transport: symbol qual_RNA_transport; KEGG hsa03013; GO:0050658. Original Kegg Entry RNA transport - Homo sapiens (human)
- TNFRSF1A: symbol qual_TNFRSF1A; KEGG hsa:7132; GeneID 7132; OMIM:191190; Ensembl ENSG00000067182; UniProt P19438 TNFRSF1A; hgnc HGNC:11916. Original Kegg Entry Description for “TNFRSF1A, CD120a, FPF, MGC19588, TBP1, TNF-R, TNF-R-I, TNF-R55, TNFAR, TNFR1, TNFR55, TNFR60, p55, p55-R, p60”: tumor necrosis factor receptor superfamily, member 1A
- undefined: symbol qual_undefined; KEGG hsa:5611; KEGG hsa:3303; KEGG hsa:3304; KEGG hsa:3305; KEGG hsa:3306; KEGG hsa:3310; KEGG hsa:3312. Original Kegg Entry This species is a group, consisting of 2 components: DNAJC3 HSPA

Logical rules
- undefined: 
   inputs: DNAJB1 (inhibits)
- EIF2AK: 
   inputs: DNAJC3 (inhibits)
- RNASEL: 
   inputs: OAS (activates)
- EIF2S1: 
   inputs: EIF2AK (activates)
- MAP2K (qual_MAP2K): 
   inputs: EIF2AK (activates)
- MAP2K (qual_MAP2K_1): 
   inputs: EIF2AK (activates)
- MAPK1: 
   inputs: MAP2K (qual_MAP2K) (activates)
- MAPK (qual_MAPK): 
   inputs: MAP2K (qual_MAP2K_1) (activates)
- JUN: 
   inputs: MAPK (qual_MAPK) (activates)
- DDX58: 
   inputs: TRIM25 (inhibits)
- MAVS: 
   inputs: IFIH1 (activates)
- NFKBI: 
   inputs: EIF2AK (activates)
- NFKBI: 
   inputs: IKBKB (activates)
- TICAM1: 
   inputs: TLR3 (activates)
- MAP2K (qual_MAP2K): 
   inputs: TLR3 (activates)
- MAP2K (qual_MAP2K_1): 
   inputs: TLR3 (activates)
- PIK3: 
   inputs: TLR3 (activates)
- AKT: 
   inputs: PIK3 (activates)
- IRF3: 
   inputs: AKT (activates)
- MYD88: 
   inputs: TLR7 (activates)
- IRAK4: 
   inputs: MYD88 (activates)
- IRF7: 
   inputs: IRAK4 (activates)
- TICAM1: 
   inputs: TLR4 (activates)
- undefined: 
   inputs: TICAM1 (activates)
- SOCS3: 
   inputs: DDX58 (activates)
- IFNAR: 
   inputs: IFNB1 (regulates)
- IFNGR: 
   inputs: IFNG (regulates)
- TYK2: 
   inputs: IFNAR (regulates)
- JAK: 
   inputs: IFNGR (regulates)
- TYK2: 
   inputs: SOCS3 (regulates)
- STAT: 
   inputs: TYK2 (activates)
- STAT1: 
   inputs: JAK (activates)
- CIITA: 
   inputs: STAT1 (activates)
- IRF9: 
   inputs: STAT (regulates)
- undefined: 
   inputs: H2O2 (activates)
- IL1B: 
   inputs: CASP1 (activates)
- IL18: 
   inputs: CASP1 (activates)
- IL33: 
   inputs: CASP1 (activates)
- TNFRSF10: 
   inputs: TNFSF10 (regulates)
- FAS: 
   inputs: FASLG (regulates)
- SLC25A6: 
   inputs: PB1-F2 (regulates)
- VDAC1: 
   inputs: PB1-F2 (regulates)
- CASP9: 
   inputs: CYCS (activates)
- CASP9: 
   inputs: PIK3 (inhibits)
- RAF1: 
   inputs: PRKCA (activates)
- MAP2K (qual_MAP2K_2): 
   inputs: RAF1 (activates)
- MAPK (qual_MAPK_1): 
   inputs: MAP2K (qual_MAP2K_2) (activates)
- undefined: 
   inputs: NUP98 (regulates)
- MAP2K (qual_MAP2K): 
   inputs: DDX58 (activates)
- RELA: 
   inputs: NFKBI (regulates)
- IRF3: 
   inputs: undefined (activates)
- undefined: 
   inputs: MAVS (activates)
- FDPS: 
   inputs: RSAD2 (inhibits)
- RAE1: 
   inputs: NUP98 (regulates)
- GSK3B: 
   inputs: PIK3 (inhibits)
- MAVS: 
   inputs: DDX58 (activates)
- MAP2K (qual_MAP2K_1): 
   inputs: DDX58 (activates)
- IKBKB: 
   inputs: MAVS (activates)
- IKBKB: 
   inputs: TICAM1 (activates)
- RSAD2: 
   inputs: IFNB1 (activates)

This is Influenza A (SBML model, repository biomodels-net/path2models).

Organism: Homo sapiens
Annotated as: KEGG hsa05164

Model of “Influenza A” in “Homo sapiens (human)”
Influenza is a contagious respiratory disease caused by influenza virus infection. Influenza A virus is responsible for both annual seasonal epidemics and periodic worldwide pandemics. Novel strains that cause pandemics arise from avian influenza virus by genetic reassortment among influenza viruses and two surface glycoproteins HA and NA form the basis of serologically distinct virus types. The innate immune system recognizes invaded virus through multiple mechanisms. Viral non-structural NS1 protein is a multifunctional virulence factor that interfere IFN-mediated antiviral response. It inhibits IFN production by blocking activation of transcription factors such as NF-kappa B, IRF3 and AP1. NS1 further inhibits the activation of IFN-induced antiviral genes. PB1-F2 protein is another virulence factor that induce apoptosis of infected cells, which results in life-threatening bronchiolitis.
Original Entry
KGML comment: “Creation date: Jun 3, 2011 09:52:37 +0900 (GMT+09:00)”
KGML version was: 0.71 (part 2 of 2)